TAIRE subfamily
Class: enzyme

Members:
- cyclin dependent kinase 14: CDK14 (cyclin dependent kinase 14)
- cyclin dependent kinase 15: CDK15 (cyclin dependent kinase 15)
- cyclin dependent kinase 16: CDK16 (cyclin dependent kinase 16)
- cyclin dependent kinase 17: CDK17 (cyclin dependent kinase 17)
- cyclin dependent kinase 18: CDK18 (cyclin dependent kinase 18)